MetaCyc pathway: homospermidine biosynthesis

1 reaction in ModelSEED biochemistry, ordered through shared intermediates.

1. rxn01405 | Spermidine:putrescine 4-aminobutyltransferase (propane-1,3-diamine-forming) | Putrescine + Spermidine <=> 1,3-Propanediamine + Homospermidine | EC 2.5.1.44, 2.5.1.45; dG'0 0.1 +/- 0.5 kcal/mol (eQuilibrator)

Classes: Amine and Polyamine Biosynthesis